indolo(3,2-b)carbazole
Rattus norvegicus, Comparative Toxicogenomics Database, MeSH C075954

Indolo(3,2-b)carbazole results in increased expression of mRNA:
- Cyp1a1, Cyp1a2, Cyp1b1 (PMID 12419834)

Indolo(3,2-b)carbazole results in increased activity of protein:
- Ahr, Cyp1a1 (PMID 12419834)

Indolo(3,2-b)carbazole results in decreased expression of mRNA:
- Gjb1 (PMID 12419834)

Indolo(3,2-b)carbazole results in decreased expression of protein:
- Gjb1 (PMID 12419834)
